Real time pathway analysis of cell-cycle related genes mediated via TS overexpression in HCT-C18 (TS+) cells using actual gene expression data
Multi-level gene expression profiles affected by thymidylate synthase and 5-fluorouracil in colon cancer. Yaguang Xi, et al. BMC Genomics. 2006;7:68-68. PMC1448211, Figure 7

Real time pathway analysis of cell-cycle related genes mediated via TS overexpression in HCT-C18 (TS+) cells using actual gene expression data. (Red color indicates overexpression. Blue color indicates decreased expression).

Automatic matches of the figure's words to Homo sapiens gene names (unchecked): ATR, APP, COPE
